MNXR125940: Vitamin ABC transport

Reaction: H(+) (MNXM1) [side 1] + ADP (MNXM40333) [side 1] + Vitamin B12 (MNXM736797) [side 1] + phosphate (MNXM9) [side 1] = ATP (MNXM3) [side 1] + Vitamin B12 (MNXM736797) [side 2] + H2O (WATER) [side 1]
Mass and charge balanced. Transport between compartments.
Compounds:
- H(+) (MNXM1; mnx:PROTON), H, charge 1, SMILES [H+]
- ADP (MNXM40333; chebi:456216), C10H12N5O10P2, charge -3, SMILES NC1=NC=NC2=C1N=CN2[C@@H]1O[C@H](COP(=O)([O-])OP(=O)([O-])[O-])[C@@H](O)[C@H]1O
- Vitamin B12 (MNXM736797; seedM:cpd03424), C62H90CoN13O14P*, charge 2, SMILES [*][Co+]N1/C2=C(/C)C3=[NH+]/C(=C\C4=[NH+]/C(=C(/C)C5=N[C@@](C)(C1[C@H](CC(N)=O)[C@@]2(C)CCC(=O)NC[C@@H](C)OP(=O)([O-])O[C@H]1[C@@H](O)[C@@H](N2C=NC6=CC(C)=C(C)C=C62)O[C@@H]1CO)[C@@](C)(CC(N)=O)[C@@H]5CCC(N)=O)[C@@](C)(CC(N)=O)[C@@H]4CCC(N)=O)C(C)(C)[C@@H]3CCC(N)=O
- phosphate (MNXM9; chebi:43474), HO4P, charge -2, SMILES [H]OP(=O)([O-])[O-]
- ATP (MNXM3; chebi:30616), C10H12N5O13P3, charge -4, SMILES NC1=NC=NC2=C1N=CN2[C@@H]1O[C@H](COP(=O)([O-])OP(=O)([O-])OP(=O)([O-])[O-])[C@@H](O)[C@H]1O
- H2O (WATER; mnx:WATER), H2O, charge 0, SMILES [H]O[H]

The same reaction in each source database:
- ModelSEED rxn05187 (Vitamin ABC transport): H2O [inside] + ATP [inside] + Vitamin B12 [outside] = ADP [inside] + Phosphate [inside] + H+ [inside] + Vitamin B12 [inside]
